Ugdh (MGI:MGI:1306785)
GO-CAM causal activity model. Organism: Mus musculus.

Annotated activities:
- Ugdh acts causally upstream of or within gastrulation with mouth forming second [PMID 15755804]